Antiproliferative and apoptotic potential of Glycyrrhizin against HPV16+ Caski cervical cancer cells: A plausible association with downreguation of HPV E6 and E7 oncogenes and Notch signaling pathway
Antiproliferative and apoptotic potential of Glycyrrhizin against HPV16+ Caski cervical cancer cells: A plausible association with downreguation of HPV E6 and E7 oncogenes and Notch signaling pathway. Afza Ahmad, et al. Saudi J Biol Sci. 2022 May;29(5):3264-3275. PMC9280173, F9

Flowchart representation of the mechanism of action of Gly against CCa. Gly suppressed the proliferation of CaSki cells and significantly inhibited the Notch pathway along with the downregulation of HPV E6/E7 oncogenes resulting in apoptosis of cervical cancer cells.

Automatic matches of the figure's words to Homo sapiens gene names (unchecked): CCND1, CDK4, BAD, BAX
